GATA4 (GATA binding protein 4)
Signalling relations curated in SPIKE. Organism: Homo sapiens.

- Interacts with: ZFPM2 (IP) [PMID 16713569]; KLF13 (IP) [PMID 17053787]